Ortholog: telomerase reverse transcriptase
KEGG ortholog K11126
Symbol: TERT, EST2
EC: 2.7.7.49

Pathways
- Human papillomavirus infection (map05165)
- Human T-cell leukemia virus 1 infection (map05166)
- Pathways in cancer (map05200)
- Hepatocellular carcinoma (map05225)
- Gastric cancer (map05226)

Diseases
- Acute myeloid leukemia (H00003)
- Gastric cancer (H00018)
- Melanoma (H00038)
- Hepatocellular carcinoma (H00048)
- Dyskeratosis congenita (H00507)
- Chromosome 5p deletion syndrome (H00764)
- Aplastic anemia (H01132)
- Idiopathic pulmonary fibrosis (H01299)
- Medulloblastoma (H01667)
- Pulmonary fibrosis and/or bone marrow failure, telomere-related (H02569)

Functional classification
- KEGG Orthology (KO) > Brite Hierarchies > Protein families: genetic information processing > DNA replication proteins
- Enzymes > 2. Transferases > 2.7  Transferring phosphorus-containing groups > 2.7.7  Nucleotidyltransferases > 2.7.7.49  RNA-directed DNA polymerase
- DNA replication proteins > Eukaryotic type > DNA Replication Termination Factors > Telomerase complex (animals)
- DNA replication proteins > Eukaryotic type > DNA Replication Termination Factors > Telomerase complex (fungi)
- DNA polymerases [br01612.html] > DNA polymerases in prokaryotes, eukaryotes and viruses

Genes in model organisms
- Homo sapiens (human): TERT
- Mus musculus (house mouse): Tert
- Saccharomyces cerevisiae (budding yeast): EST2
- Arabidopsis thaliana (thale cress): TERT
- Rattus norvegicus (rat): Tert
- Danio rerio (zebrafish): tert
- Schizosaccharomyces pombe (fission yeast): trt1
- Oryza sativa japonica (Japanese rice): OsTERT

Cross-references
- GO: 0003721

References
- Wyatt HD et al. Characterization of physical and functional anchor site interactions in human telomerase. Mol Cell Biol 27:3226-40 (2007) doi:10.1128/MCB.02368-06
- Meyerson M et al. hEST2, the putative human telomerase catalytic subunit gene, is up-regulated in tumor cells and during immortalization. Cell 90:785-95 (1997) PMID:9288757
- Wyatt HD et al. Human telomerase reverse transcriptase (hTERT) Q169 is essential for telomerase function in vitro and in vivo. PLoS One 4:e7176 (2009) doi:10.1371/journal.pone.0007176
